CA11 (Homo sapiens): relations recorded in Comparative Toxicogenomics Database
This database curates links between chemicals and genes. Its gene-to-gene pairs are inferred by rule, often only because both genes are linked to the same chemical, so the cited papers may not show a direct effect.

CA11 has its expression controlled by NOG [PMID 27188386]; PPARA [PMID 19710929]; TGFB1 [PMID 30165855].
CA11 is affected by 17beta-estradiol [PMID 19619570, 30165855, 31614463]; 2,3,7,8-tetrachlorodibenzodioxine [PMID 19619570]; 4,4'-sulfonyldiphenol [PMID 30616060]; all-trans-retinoic acid [PMID 21934132]; aristolochic acid A [PMID 33212167]; bisphenol A [PMID 25181051, 31601247, 32028606]; carbamazepine [PMID 25979313]; cisplatin [PMID 27392435]; dioxygen [PMID 26516004]; dorsomorphin [PMID 27188386]; doxorubicin [PMID 29803840]; fonofos [PMID 22847954]; fulvestrant [PMID 31601247]; mono(2-ethylhexyl) phthalate [PMID 36695872]; parathion [PMID 22847954]; pirinixic acid [PMID 19710929]; silicon dioxide [PMID 25895662]; terbufos [PMID 22847954]; trichostatin A [PMID 24935251]; triclosan [PMID 30510588]; valproic acid [PMID 23179753, 24383497, 24935251, 25979313, 26272509, 27188386 and 1 more].